Reaction: NAD+ + L-Lactate <-> Pyruvate + NADH + H+ (SABIO-RK) (part 2 of 5)

Homo sapiens: L-lactate dehydrogenase (EC 1.1.1.27). Source: L-lactate metabolism can occur in normal and cancer prostate cells via the novel mitochondrial L-lactate dehydrogenase (PMID 21042731).
  Pyruvate + H+ + NADH => NAD+ + L-Lactate; tissue prostate; rate law Michaelis-Menten; pH 6.5, 25 °C; Vmax 3.95e-06 ± 1.533e-06 mol s^-1 g^-1, concentration(unknown compound) 0.01 mg/ml, concentration(NADH) 0.0002 M, Km(Pyruvate) 1.5e-05 ± 5e-06 M
  Pyruvate + H+ + NADH => NAD+ + L-Lactate; tissue prostate cancer cell; rate law Michaelis-Menten; pH 6.5, 25 °C; concentration(unknown compound) 0.01 mg/ml, concentration(NADH) 0.0002 M, Km(Pyruvate) 2e-05 ± 9e-06 M, Vmax 1.418e-05 ± 1.8e-06 mol s^-1 g^-1
  NAD+ + L-Lactate => Pyruvate + NADH + H+; tissue prostate; rate law Michaelis-Menten; pH 6.5, 25 °C; Vmax 1.283e-06 ± 3.833e-07 mol s^-1 g^-1, concentration(unknown compound) 0.01 mg/ml, concentration(NAD+) 0.001 M, Km(L-Lactate) 0.0033 ± 0.0019 M
  L-Lactate + NAD+ => NADH + H+ + Pyruvate; tissue prostate cancer cell; rate law Michaelis-Menten; pH 6.5, 25 °C; concentration(NAD+) 0.001 M, Km(L-Lactate) 0.004 ± 0.0007 M, Vmax 4.45e-06 ± 1.317e-06 mol s^-1 g^-1, concentration(unknown compound) 0.01 mg/ml
  NADH + H+ + Pyruvate => L-Lactate + NAD+; tissue prostate; rate law Michaelis-Menten; pH 7, 25 °C; Km(Pyruvate) 3e-05 ± 8e-06 M, concentration(NADH) 0.0002 M, concentration(unknown compound) 0.01 mg/ml, Vmax 5.95e-06 ± 2.117e-06 mol s^-1 g^-1
  NADH + H+ + Pyruvate => NAD+ + L-Lactate; tissue prostate; rate law Michaelis-Menten; pH 7.4, 25 °C; Km(Pyruvate) 4e-05 ± 3e-06 M, concentration(NADH) 0.0002 M, concentration(unknown compound) 0.01 mg/ml, Vmax 7.2e-06 ± 7.167e-07 mol s^-1 g^-1
  NADH + Pyruvate + H+ => NAD+ + L-Lactate; tissue prostate; rate law Michaelis-Menten; pH 8, 25 °C; concentration(unknown compound) 0.01 mg/ml, Vmax 5.983e-06 ± 4.667e-07 mol s^-1 g^-1, concentration(NADH) 0.0002 M, Km(Pyruvate) 0.00015 ± 7e-05 M
  NADH + H+ + Pyruvate => L-Lactate + NAD+; tissue prostate cancer cell; rate law Michaelis-Menten; pH 7, 25 °C; concentration(unknown compound) 0.01 mg/ml, concentration(NADH) 0.0002 M, Vmax 1.962e-05 ± 2.033e-06 mol s^-1 g^-1, Km(Pyruvate) 5e-05 ± 5e-06 M
  NADH + H+ + Pyruvate => L-Lactate + NAD+; tissue prostate cancer cell; rate law Michaelis-Menten; pH 7.4, 25 °C; Vmax 1.702e-05 ± 8.5e-07 mol s^-1 g^-1, concentration(NADH) 0.0002 M, concentration(unknown compound) 0.01 mg/ml, Km(Pyruvate) 5e-05 ± 2e-06 M
  H+ + NADH + Pyruvate => NAD+ + L-Lactate; tissue prostate cancer cell; rate law Michaelis-Menten; pH 8, 25 °C; concentration(unknown compound) 0.01 mg/ml, Vmax 2.075e-05 ± 2.617e-06 mol s^-1 g^-1, Km(Pyruvate) 0.00019 ± 8e-05 M, concentration(NADH) 0.0002 M
  NAD+ + L-Lactate => NADH + Pyruvate + H+; tissue prostate; rate law Michaelis-Menten; pH 7, 25 °C; concentration(NAD+) 0.001 M, concentration(unknown compound) 0.01 mg/ml, Vmax 1.317e-06 ± 1.75e-07 mol s^-1 g^-1, Km(L-Lactate) 0.0018 ± 0.0004 M
  L-Lactate + NAD+ => NADH + H+ + Pyruvate; tissue prostate; rate law Michaelis-Menten; pH 7.4, 25 °C; concentration(NAD+) 0.001 M, Vmax 2.5e-06 ± 7.5e-07 mol s^-1 g^-1, Km(L-Lactate) 0.0015 ± 0.0002 M, concentration(unknown compound) 0.01 mg/ml
  NAD+ + L-Lactate => Pyruvate + H+ + NADH; tissue prostate; rate law Michaelis-Menten; pH 8, 25 °C; Vmax 1.917e-06 ± 5.833e-07 mol s^-1 g^-1, Km(L-Lactate) 0.003 ± 0.0016 M, concentration(NAD+) 0.001 M, concentration(unknown compound) 0.01 mg/ml
  NAD+ + L-Lactate => NADH + Pyruvate + H+; tissue prostate cancer cell; rate law Michaelis-Menten; pH 7, 25 °C; concentration(NAD+) 0.001 M, Vmax 7.933e-06 ± 6.333e-07 mol s^-1 g^-1, Km(L-Lactate) 0.0028 ± 0.0011 M, concentration(unknown compound) 0.01 mg/ml
  NAD+ + L-Lactate => H+ + NADH + Pyruvate; tissue prostate cancer cell; rate law Michaelis-Menten; pH 7.4, 25 °C; Km(L-Lactate) 0.0027 ± 0.0006 M, Vmax 6.95e-06 ± 1.483e-06 mol s^-1 g^-1, concentration(NAD+) 0.001 M, concentration(unknown compound) 0.01 mg/ml
  NAD+ + L-Lactate => Pyruvate + H+ + NADH; tissue prostate cancer cell; rate law Michaelis-Menten; pH 8, 25 °C; concentration(NAD+) 0.001 M, Km(L-Lactate) 0.0026 ± 0.0012 M, Vmax 9.2e-06 ± 2.167e-06 mol s^-1 g^-1, concentration(unknown compound) 0.01 mg/ml
  NAD+ + L-Lactate => H+ + NADH + Pyruvate; tissue prostate; rate law Michaelis-Menten; pH 6.5, 25 °C; concentration(NAD+) 0.001 M, concentration(unknown compound) 0.01 mg/ml, Vmax 4e-06 ± 5.167e-07 mol s^-1 g^-1, Km(L-Lactate) 0.0026 ± 0.0009 M
  L-Lactate + NAD+ => NADH + H+ + Pyruvate; tissue prostate; rate law Michaelis-Menten; pH 7, 25 °C; concentration(unknown compound) 0.01 mg/ml, Km(L-Lactate) 0.0021 ± 0.0008 M, concentration(NAD+) 0.001 M, Vmax 6.183e-06 ± 7.167e-07 mol s^-1 g^-1
  L-Lactate + NAD+ => H+ + Pyruvate + NADH; tissue prostate; rate law Michaelis-Menten; pH 7.4, 25 °C; Km(L-Lactate) 0.002 ± 0.001 M, concentration(unknown compound) 0.01 mg/ml, Vmax 7.083e-06 ± 6.667e-07 mol s^-1 g^-1, concentration(NAD+) 0.001 M
  NAD+ + L-Lactate => NADH + Pyruvate + H+; tissue prostate; rate law Michaelis-Menten; pH 8, 25 °C; Vmax 7.8e-06 ± 3.5e-07 mol s^-1 g^-1, concentration(NAD+) 0.001 M, Km(L-Lactate) 0.0015 ± 0.0004 M, concentration(unknown compound) 0.01 mg/ml
  L-Lactate + NAD+ => H+ + Pyruvate + NADH; tissue prostate cancer cell; rate law Michaelis-Menten; pH 6.5, 25 °C; Km(L-Lactate) 0.0023 ± 0.0006 M, concentration(NAD+) 0.001 M, concentration(unknown compound) 0.01 mg/ml, Vmax 1.072e-05 ± 1.6e-06 mol s^-1 g^-1
  L-Lactate + NAD+ => NADH + H+ + Pyruvate; tissue prostate cancer cell; rate law Michaelis-Menten; pH 7, 25 °C; Vmax 1.633e-05 ± 2.6e-06 mol s^-1 g^-1, concentration(NAD+) 0.001 M, Km(L-Lactate) 0.0021 ± 0.0001 M, concentration(unknown compound) 0.01 mg/ml
  NAD+ + L-Lactate => NADH + H+ + Pyruvate; tissue prostate cancer cell; rate law Michaelis-Menten; pH 7.4, 25 °C; concentration(unknown compound) 0.01 mg/ml, Vmax 2.208e-05 ± 3.767e-06 mol s^-1 g^-1, Km(L-Lactate) 0.0023 ± 0.0006 M, concentration(NAD+) 0.001 M
  L-Lactate + NAD+ => NADH + H+ + Pyruvate; tissue prostate cancer cell; rate law Michaelis-Menten; pH 8, 25 °C; Km(L-Lactate) 0.0033 ± 0.002 M, concentration(unknown compound) 0.01 mg/ml, concentration(NAD+) 0.001 M, Vmax 3.045e-05 ± 4.717e-06 mol s^-1 g^-1
  H+ + Pyruvate + NADH => NAD+ + L-Lactate; tissue prostate; rate law Michaelis-Menten; pH 6.5, 25 °C; Km(Pyruvate) 3e-05 ± 1e-05 M, Vmax 2.657e-05 ± 2.883e-06 mol s^-1 g^-1, concentration(NADH) 0.0002 M, concentration(unknown compound) 0.01 mg/ml
  H+ + NADH + Pyruvate => NAD+ + L-Lactate; tissue prostate; rate law Michaelis-Menten; pH 7, 25 °C; concentration(NADH) 0.0002 M, Vmax 2.932e-05 ± 5.8e-06 mol s^-1 g^-1, concentration(unknown compound) 0.01 mg/ml, Km(Pyruvate) 5e-05 ± 1e-05 M
  NADH + H+ + Pyruvate => NAD+ + L-Lactate; tissue prostate; rate law Michaelis-Menten; pH 7.4, 25 °C; concentration(NADH) 0.0002 M, Km(Pyruvate) 9e-05 ± 2e-05 M, concentration(unknown compound) 0.01 mg/ml, Vmax 3.533e-05 ± 1.088e-05 mol s^-1 g^-1
  Pyruvate + NADH + H+ => NAD+ + L-Lactate; tissue prostate; rate law Michaelis-Menten; pH 8, 25 °C; concentration(NADH) 0.0002 M, Km(Pyruvate) 0.00021 ± 1e-05 M, concentration(unknown compound) 0.01 mg/ml, Vmax 3.617e-05 ± 7.95e-06 mol s^-1 g^-1
  NADH + H+ + Pyruvate => NAD+ + L-Lactate; tissue prostate cancer cell; rate law Michaelis-Menten; pH 6.5, 25 °C; concentration(NADH) 0.0002 M, Km(Pyruvate) 6e-05 ± 1e-05 M, concentration(unknown compound) 0.01 mg/ml, Vmax 9.208e-05 ± 1.258e-05 mol s^-1 g^-1
  Pyruvate + H+ + NADH => NAD+ + L-Lactate; tissue prostate cancer cell; rate law Michaelis-Menten; pH 7, 25 °C; concentration(unknown compound) 0.01 mg/ml, concentration(NADH) 0.0002 M, Vmax 9.403e-05 ± 8.6e-06 mol s^-1 g^-1, Km(Pyruvate) 7e-05 ± 1e-05 M
  NADH + H+ + Pyruvate => NAD+ + L-Lactate; tissue prostate cancer cell; rate law Michaelis-Menten; pH 7.4, 25 °C; concentration(NADH) 0.0002 M, Vmax 0.0001028 ± 7.083e-06 mol s^-1 g^-1, Km(Pyruvate) 0.00013 ± 5e-06 M, concentration(unknown compound) 0.01 mg/ml
  NADH + Pyruvate + H+ => NAD+ + L-Lactate; tissue prostate cancer cell; rate law Michaelis-Menten; pH 8, 25 °C; Km(Pyruvate) 0.0002 ± 6e-05 M, concentration(NADH) 0.0002 M, concentration(unknown compound) 0.01 mg/ml, Vmax 9.43e-05 ± 7.633e-06 mol s^-1 g^-1
Homo sapiens: L-lactate dehydrogenase (EC 1.1.1.27), LDHA (P00338). Source: Substrate and cofactor specificity and selective inhibition of lactate dehydrogenase from the malarial parasite P. falciparum (PMID 9497046).
  Pyruvate + NADH + H+ => L-Lactate + NAD+; inhibited by Gossypol; rate law Competitive inhibition; pH 7.5, 25 °C; concentration(Pyruvate) 0.01 M, Ki(Gossypol) 1.9e-06 M, concentration(Gossypol) 5e-07 to 1.5e-06 M, concentration(unknown compound) 4e-09 to 1e-08 M, concentration(NADH) 0.001 M
  H+ + Pyruvate + NADH => NAD+ + L-Lactate; inhibited by Gossylic nitrile 1,1'-divalerate; rate law Competitive inhibition; pH 7.5, 25 °C; concentration(Pyruvate) 0.01 M, concentration(unknown compound) 4e-09 to 1e-08 M, concentration(Gossylic nitrile 1,1'-divalerate) 5e-07 to 1.5e-06 M, concentration(NADH) 0.001 M, Ki(Gossylic nitrile 1,1'-divalerate) 2e-06 M
  H+ + Pyruvate + NADH => NAD+ + L-Lactate; inhibited by Gossylic iminolactone; rate law Competitive inhibition; pH 7.5, 25 °C; concentration(unknown compound) 4e-09 to 1e-08 M, concentration(NADH) 0.001 M, concentration(Pyruvate) 0.01 M, Ki(Gossylic iminolactone) 2.5e-06 M, concentration(Gossylic iminolactone) 5e-07 to 1.5e-06 M
  H+ + NADH + Pyruvate => NAD+ + L-Lactate; inhibited by 1,1'-Dideoxygossylic acid; rate law Competitive inhibition; pH 7.5, 25 °C; concentration(1,1'-Dideoxygossylic acid) 5e-07 to 1.5e-06 M, concentration(NADH) 0.001 M, Ki(1,1'-Dideoxygossylic acid) 1.3e-06 M, concentration(Pyruvate) 0.01 M, concentration(unknown compound) 4e-09 to 1e-08 M
  NAD+ + L-Lactate => H+ + Pyruvate + NADH; inhibited by Deamino-NAD+; rate law Competitive inhibition; pH 9.2, 25 °C; concentration(unknown compound) 4e-09 to 1e-08 M, Ki(Deamino-NAD+) 0.0015 M, concentration(L-Lactate) 0.1 M, concentration(NAD+) 0.001 M
  L-Lactate + NAD+ => Pyruvate + H+ + NADH; inhibited by thio-NAD+; rate law Competitive inhibition; pH 9.2, 25 °C; concentration(NAD+) 0.001 M, Ki(thio-NAD+) 5.9e-05 M, concentration(L-Lactate) 0.1 M, concentration(unknown compound) 4e-09 to 1e-08 M
Homo sapiens: L-lactate dehydrogenase (EC 1.1.1.27), LDHB (P07195). Source: Substrate and cofactor specificity and selective inhibition of lactate dehydrogenase from the malarial parasite P. falciparum (PMID 9497046).
  Pyruvate + H+ + NADH => L-Lactate + NAD+; inhibited by Gossypol; rate law Competitive inhibition; pH 7.5, 25 °C; Ki(Gossypol) 1.4e-06 M, concentration(NADH) 0.001 M, concentration(Gossypol) 5e-07 to 1.5e-06 M, concentration(unknown compound) 4e-09 to 1e-08 M, concentration(Pyruvate) 0.01 M
  NADH + H+ + Pyruvate => NAD+ + L-Lactate; inhibited by Gossylic nitrile 1,1'-divalerate; rate law Competitive inhibition; pH 7.5, 25 °C; concentration(unknown compound) 4e-09 to 1e-08 M, concentration(NADH) 0.001 M, concentration(Gossylic nitrile 1,1'-divalerate) 5e-07 to 1.5e-06 M, Ki(Gossylic nitrile 1,1'-divalerate) 3.3e-05 M, concentration(Pyruvate) 0.01 M
  Pyruvate + H+ + NADH => L-Lactate + NAD+; inhibited by Gossylic iminolactone; rate law Competitive inhibition; pH 7.5, 25 °C; concentration(NADH) 0.001 M, Ki(Gossylic iminolactone) 9.2e-05 M, concentration(Gossylic iminolactone) 5e-07 to 1.5e-06 M, concentration(Pyruvate) 0.01 M, concentration(unknown compound) 4e-09 to 1e-08 M
  H+ + Pyruvate + NADH => L-Lactate + NAD+; inhibited by 1,1'-Dideoxygossylic acid; rate law Competitive inhibition; pH 7.5, 25 °C; concentration(NADH) 0.001 M, concentration(unknown compound) 4e-09 to 1e-08 M, Ki(1,1'-Dideoxygossylic acid) 7e-07 M, concentration(1,1'-Dideoxygossylic acid) 5e-07 to 1.5e-06 M, concentration(Pyruvate) 0.01 M
  NAD+ + L-Lactate => Pyruvate + H+ + NADH; rate law Michaelis-Menten; pH 9.2, 25 °C; kcat/Km(NAD+) 1.35e+06 M^-1 s^-1, kcat 50 s^-1, concentration(NAD+) 0.001 M, concentration(L-Lactate) 0.1 M, concentration(unknown compound) 4e-09 to 1e-08 M, Km(NAD+) 3.7e-05 M
  L-Lactate + NAD+ => Pyruvate + H+ + NADH; inhibited by thio-NAD+; rate law Competitive inhibition; pH 9.2, 25 °C; concentration(unknown compound) 4e-09 to 1e-08 M, concentration(L-Lactate) 0.1 M, concentration(NAD+) 0.001 M, Ki(thio-NAD+) 2.1e-05 M
Ipomoea batatas: L-lactate dehydrogenase (EC 1.1.1.27). Source: Partial purification and characterization of L-lactate dehydrogenase isozymes from sweet potato roots (PMID 19425).
  NADH + Pyruvate + H+ => NAD+ + L-Lactate; tissue root; rate law Substrate inhibition; pH 7.3, 25 °C; Km(Pyruvate) 0.00034 M, concentration(NADH) 0.000148 M, concentration(Pyruvate) 0 to 0.0025 M, Ki(Pyruvate) 0.0135 M
  H+ + NADH + Pyruvate => L-Lactate + NAD+; tissue root; rate law Substrate inhibition; pH 6.5, 25 °C; Km(Pyruvate) 0.0015 M, concentration(NADH) 0.000148 M, concentration(Pyruvate) 0 to 0.0025 M, Ki(Pyruvate) 0.0125 M
  H+ + NADH + Pyruvate => NAD+ + L-Lactate; tissue root; rate law Michaelis-Menten; pH 7.3, 25 °C; Km(NADH) 1.25e-05 M, concentration(Pyruvate) 0.0025 M, concentration(NADH) 0 to 0.000148 M
  L-Lactate + NAD+ => Pyruvate + NADH + H+; tissue root; rate law Michaelis-Menten; pH 8.8, 25 °C; Km(L-Lactate) 0.022 M, concentration(NAD+) 0.0052 M
  Pyruvate + NADH + H+ => NAD+ + L-Lactate; tissue root; rate law Substrate inhibition; pH 7.3, 25 °C; concentration(NADH) 0.000148 M, Ki(Pyruvate) 0.015 M, Km(Pyruvate) 0.00042 M, concentration(Pyruvate) 0 to 0.0025 M
  NADH + Pyruvate + H+ => L-Lactate + NAD+; tissue root; rate law Substrate inhibition; pH 6.5, 25 °C; concentration(Pyruvate) 0 to 0.0025 M, Ki(Pyruvate) 0.014 M, concentration(NADH) 0.000148 M, Km(Pyruvate) 0.0005 M
  L-Lactate + NAD+ => Pyruvate + H+ + NADH; tissue root; rate law Michaelis-Menten; pH 8.2, 25 °C; concentration(NAD+) 0.004 M, Km(L-Lactate) 0.017 M
  L-Lactate + NAD+ => H+ + NADH + Pyruvate; tissue root; rate law Michaelis-Menten; pH 8.2, 25 °C; Km(L-Lactate) 0.033 M, concentration(NAD+) 0.004 M
  NAD+ + L-Lactate => NADH + Pyruvate + H+; tissue root; rate law Michaelis-Menten; pH 8.2, 25 °C; concentration(L-Lactate) 0.05 M, Km(NAD+) 0.00095 M
  NADH + Pyruvate + H+ => L-Lactate + NAD+; tissue root; rate law Michaelis-Menten; pH 7.3, 25 °C; Km(NADH) 1.25e-05 M, concentration(Pyruvate) 0.0025 M, concentration(NADH) 0 to 0.000148 M
Lactobacillus brevis: L-lactate dehydrogenase (EC 1.1.1.27).
  L-Lactate + NAD+ => NADH + Pyruvate + H+; pH 8.2, 30 °C; Km(NAD+) 0.00057 M
  L-Lactate + NAD+ => NADH + H+ + Pyruvate; rate law Michaelis-Menten; pH 8.2, 30 °C; concentration(L-Lactate) 0 to 0.1 M, Vmax 5.483e-05 M s^-1, concentration(unknown compound) 18.7 mg/ml, concentration(NAD+) 4.27 M, Km(L-Lactate) 0.02 M
Lactobacillus casei: L-lactate dehydrogenase (EC 1.1.1.27), ldh (P00343). Source: An absolute requirement of fructose 1,6-bisphosphate for the Lactobacillus casei L-lactate dehydrogenase activity induced by a single amino acid substitution (PMID 11842236).
  NADH + Pyruvate + H+ => NAD+ + L-Lactate; rate law Hill Cooperativity; recombinant; pH 5, 30 °C; Hill coefficient(Pyruvate) 2.7, concentration(NADH) 0.0001 M, concentration(Pyruvate) 0 to 0.05 M, S_half(Pyruvate) 0.018 M, Vmax 0.0045 mol s^-1 g^-1
  H+ + Pyruvate + NADH => L-Lactate + NAD+; S_half(Pyruvate) 0.01 M, Hill coefficient(Pyruvate) 2.4, Vmax 0.004167 mol s^-1 g^-1, concentration(Pyruvate) 0 to 0.05 M, concentration(NADH) 0.0001 M
  NADH + Pyruvate + H+ => L-Lactate + NAD+; activated by Fructose 1,6-bisphosphate; rate law Substrate inhibition; recombinant; pH 5, 30 °C; Ki(Pyruvate) 0.062 M, Km(Pyruvate) 0.0006 M, concentration(Fructose 1,6-bisphosphate) 0.005 M, Vmax 0.01667 mol s^-1 g^-1, concentration(NADH) 0.0001 M, concentration(Pyruvate) 0 to 0.05 M
  H+ + NADH + Pyruvate => NAD+ + L-Lactate; activated by Fructose 1,6-bisphosphate; S_half(Pyruvate) 0.012 M, Hill coefficient(Pyruvate) 2.5, concentration(Fructose 1,6-bisphosphate) 0.005 M, concentration(Pyruvate) 0 to 0.05 M, concentration(NADH) 0.0001 M, Vmax 0.004 mol s^-1 g^-1
  H+ + NADH + Pyruvate => NAD+ + L-Lactate; activated by Fructose 1,6-bisphosphate; Km(Pyruvate) 0.0008 M, concentration(NADH) 0.0001 M, Ki(Pyruvate) 0.09 M, concentration(Pyruvate) 0 to 0.05 M, concentration(Fructose 1,6-bisphosphate) 0.005 M, Vmax 0.01667 mol s^-1 g^-1
  Pyruvate + H+ + NADH => L-Lactate + NAD+; activated by Oxamate; rate law Michaelis-Menten; recombinant; pH 5, 30 °C; concentration(Pyruvate) 0 to 0.05 M, Vmax 0.0075 mol s^-1 g^-1, concentration(Oxamate) 0.01 M, Km(Pyruvate) 0.013 M, concentration(NADH) 0.0001 M
  NADH + H+ + Pyruvate => L-Lactate + NAD+; activated by Oxamate; S_half(Pyruvate) 0.007 M, Vmax 0.004167 mol s^-1 g^-1, concentration(Oxamate) 0.01 M, Hill coefficient(Pyruvate) 1.3, concentration(NADH) 0.0001 M, concentration(Pyruvate) 0 to 0.05 M
  NADH + Pyruvate + H+ => NAD+ + L-Lactate; activated by 2-Oxoglutarate; rate law Hill Cooperativity; recombinant; pH 5, 30 °C; Vmax 0.01667 mol s^-1 g^-1, concentration(Pyruvate) 0 to 0.05 M, Hill coefficient(Pyruvate) 1.4, S_half(Pyruvate) 0.007 M, concentration(2-Oxoglutarate) 0.01 M, concentration(NADH) 0.0001 M
  NADH + Pyruvate + H+ => NAD+ + L-Lactate; activated by Fructose 1,6-bisphosphate; rate law Hill Cooperativity; recombinant; pH 7, 30 °C; S_half(Pyruvate) 0.035 M, concentration(Fructose 1,6-bisphosphate) 0.005 M, concentration(Pyruvate) 0 to 0.05 M, Vmax 0.01417 mol s^-1 g^-1, concentration(NADH) 0.0001 M, Hill coefficient(Pyruvate) 2
  Pyruvate + H+ + NADH => L-Lactate + NAD+; activated by Fructose 1,6-bisphosphate; concentration(NADH) 0.0001 M, Vmax 0.0135 mol s^-1 g^-1, concentration(Pyruvate) 0 to 0.05 M, S_half(Pyruvate) 0.031 M, concentration(Fructose 1,6-bisphosphate) 0.005 M, Hill coefficient(Pyruvate) 2.3
  NADH + Pyruvate + H+ => NAD+ + L-Lactate; activated by Mn2+, Fructose 1,6-bisphosphate; rate law Michaelis-Menten; recombinant; pH 7, 30 °C; concentration(NADH) 0.0001 M, concentration(Pyruvate) 0 to 0.05 M, Km(Pyruvate) 0.004 M, concentration(Mn2+) 0.01 M, Vmax 0.01733 mol s^-1 g^-1, concentration(Fructose 1,6-bisphosphate) 0.005 M
  Pyruvate + NADH + H+ => L-Lactate + NAD+; activated by Mn2+, Fructose 1,6-bisphosphate; Vmax 0.018 mol s^-1 g^-1, concentration(Mn2+) 0.01 M, concentration(Fructose 1,6-bisphosphate) 0.005 M, concentration(NADH) 0.0001 M, Km(Pyruvate) 0.006 M, concentration(Pyruvate) 0 to 0.05 M
  Pyruvate + NADH + H+ => NAD+ + L-Lactate; activated by Fructose 1,6-bisphosphate; rate law Hill Cooperativity; recombinant; pH 5, 30 °C; S_half(Fructose 1,6-bisphosphate) 2e-06 M, concentration(NADH) 0.0001 M, concentration(Fructose 1,6-bisphosphate) 0 to 5e-05 M, concentration(Pyruvate) 0.001 M, Hill coefficient(Fructose 1,6-bisphosphate) 1.9, Vmax 0.01017 mol s^-1 g^-1
  H+ + NADH + Pyruvate => NAD+ + L-Lactate; activated by Fructose 1,6-bisphosphate; concentration(Fructose 1,6-bisphosphate) 0 to 5e-05 M, Hill coefficient(Fructose 1,6-bisphosphate) 2.2, concentration(NADH) 0.0001 M, Vmax 0.0095 mol s^-1 g^-1, concentration(Pyruvate) 0.001 M, S_half(Fructose 1,6-bisphosphate) 8e-06 M
  Pyruvate + H+ + NADH => NAD+ + L-Lactate; activated by Fructose 1,6-bisphosphate; rate law Hill Cooperativity; recombinant; pH 7, 30 °C; concentration(Fructose 1,6-bisphosphate) 0 to 0.1 M, S_half(Fructose 1,6-bisphosphate) 0.05 M, concentration(NADH) 0.0001 M, concentration(Pyruvate) 0.01 M, Vmax 0.01333 mol s^-1 g^-1, Hill coefficient(Fructose 1,6-bisphosphate) 2.4
  NADH + Pyruvate + H+ => NAD+ + L-Lactate; activated by Fructose 1,6-bisphosphate; concentration(NADH) 0.0001 M, Vmax 0.01 mol s^-1 g^-1, concentration(Pyruvate) 0.01 M, concentration(Fructose 1,6-bisphosphate) 0 to 0.1 M, S_half(Fructose 1,6-bisphosphate) 0.02 M, Hill coefficient(Fructose 1,6-bisphosphate) 2.4
  NADH + Pyruvate + H+ => L-Lactate + NAD+; activated by Mn2+, Fructose 1,6-bisphosphate; rate law Michaelis-Menten; recombinant; pH 7, 30 °C; Km(Fructose 1,6-bisphosphate) 0.0005 M, concentration(Fructose 1,6-bisphosphate) 0 to 0.1 M, concentration(NADH) 0.0001 M, concentration(Pyruvate) 0.01 M, concentration(Mn2+) 0.01 M, Vmax 0.01033 mol s^-1 g^-1
  Pyruvate + NADH + H+ => L-Lactate + NAD+; activated by Mn2+, Fructose 1,6-bisphosphate; Km(Fructose 1,6-bisphosphate) 0.0003 M, concentration(Mn2+) 0.01 M, concentration(Pyruvate) 0.01 M, Vmax 0.01167 mol s^-1 g^-1, concentration(NADH) 0.0001 M, concentration(Fructose 1,6-bisphosphate) 0 to 0.1 M
  Pyruvate + NADH + H+ => L-Lactate + NAD+; activated by Fructose 1,6-bisphosphate; inhibited by Phosphoenolpyruvate; rate law Competitive inhibition; recombinant; pH 5, 30 °C; Ki(Phosphoenolpyruvate) 0.00024 M, concentration(NADH) 0.0001 M
  NADH + H+ + Pyruvate => L-Lactate + NAD+; activated by Fructose 1,6-bisphosphate; inhibited by Phosphoenolpyruvate; concentration(NADH) 0.0001 M, Ki(Phosphoenolpyruvate) 0.00057 M
  H+ + NADH + Pyruvate => L-Lactate + NAD+; activated by Fructose 1,6-bisphosphate; inhibited by 2-Oxoglutarate; rate law Competitive inhibition; recombinant; pH 5, 30 °C; Ki(2-Oxoglutarate) 0.001 M, concentration(NADH) 0.0001 M
  Pyruvate + H+ + NADH => NAD+ + L-Lactate; activated by Fructose 1,6-bisphosphate; inhibited by 2-Oxoglutarate; concentration(NADH) 0.0001 M, Ki(2-Ketoglutarate) 0.0023 M
  NADH + Pyruvate + H+ => L-Lactate + NAD+; activated by Fructose 1,6-bisphosphate; inhibited by Phosphate; rate law Competitive inhibition; recombinant; pH 5, 30 °C; concentration(NADH) 0.0001 M, Ki(Phosphate) 0.00063 M
  NADH + Pyruvate + H+ => NAD+ + L-Lactate; activated by Fructose 1,6-bisphosphate; inhibited by Phosphate; concentration(NADH) 0.0001 M, Ki(Phosphate) 0.00087 M
Lactobacillus casei: L-lactate dehydrogenase (EC 1.1.1.27), ldh (P00343). Source: Comparative studies of lactic acid dehydrogenases in lactic acid bacteria. I. Purification and kinetics of the allosteric L-lactic acid dehydrogenase from Lactobacillus casei ssp. casei and Lactobacillus curvatus (PMID 14601).
  L-Lactate + NAD+ => H+ + Pyruvate + NADH; tissue stationary phase culture; activated by Mn2+, FDP; pH 7; Km(L-Lactate) 0.42 M, concentration(FDP) 0.003 M, Vmax 0.003333 mol s^-1 g^-1, concentration(Mn2+) 0.006 M
  Pyruvate + H+ + NADH => NAD+ + L-Lactate; tissue stationary phase culture; activated by FDP, Mn2+; rate law Michaelis-Menten; pH 7; concentration(unknown compound) 0.0001 ± 0.0002 mg/ml, concentration(Mn2+) 0.01 M, Vmax 0.04 mol s^-1 g^-1, Km(Pyruvate) 0.012 M, concentration(NADH) 0.00065 M, concentration(Pyruvate) 0 to 0.03 M, concentration(FDP) 0.003 M
  H+ + NADH + Pyruvate => L-Lactate + NAD+; tissue stationary phase culture; activated by FDP, Mn2+; rate law Hill Cooperativity; pH 6.2; concentration(FDP) 0.003 M, concentration(Mn2+) 0.01 M, concentration(NADH) 0.00065 M, Hill coefficient(Pyruvate) 0.97, Vmax 0.04167 mol s^-1 g^-1, S_half(Pyruvate) 0.003 M, concentration(Pyruvate) 0 to 0.03 M, concentration(unknown compound) 0.0001 ± 0.0002 mg/ml
  Pyruvate + H+ + NADH => NAD+ + L-Lactate; tissue stationary phase culture; activated by Mn2+, FDP; rate law Michaelis-Menten; pH 5.5; concentration(unknown compound) 0.00015 ± 5e-05 mg/ml, Vmax 0.03333 mol s^-1 g^-1, concentration(Pyruvate) 0 to 0.03 M, concentration(FDP) 0.0003 M, concentration(NADH) 0.00065 M, concentration(Mn2+) 0 M, Km(Pyruvate) 0.00074 M
  Pyruvate + NADH + H+ => L-Lactate + NAD+; tissue stationary phase culture; activated by FDP, Mn2+; rate law Michaelis-Menten; pH 5.5; Vmax 0.03333 mol s^-1 g^-1, concentration(unknown compound) 0.00015 ± 5e-05 mg/ml, concentration(NADH) 0.00065 M, concentration(Pyruvate) 0 to 0.03 M, concentration(Mn2+) 0 M, Km(Pyruvate) 0.00065 M, concentration(FDP) 0.003 M
  H+ + NADH + Pyruvate => NAD+ + L-Lactate; tissue stationary phase culture; activated by FDP, Mn2+; rate law Michaelis-Menten; pH 5.5; concentration(NADH) 0.00065 M, concentration(Pyruvate) 0 to 0.03 M, concentration(Mn2+) 0.01 M, Km(Pyruvate) 0.00071 M, concentration(FDP) 0.003 M, Vmax 0.03333 mol s^-1 g^-1, concentration(unknown compound) 0.00015 ± 5e-05 mg/ml
  H+ + NADH + Pyruvate => L-Lactate + NAD+; tissue stationary phase culture; activated by Mn2+, FDP; rate law Michaelis-Menten; pH 4.8; Km(Pyruvate) 0.00055 M, concentration(NADH) 0.00065 M, Vmax 0.04 mol s^-1 g^-1, concentration(Mn2+) 0 M, concentration(Pyruvate) 0 to 0.03 M, concentration(unknown compound) 0.00015 ± 5e-05 mg/ml, concentration(FDP) 0.0003 M
  Pyruvate + NADH + H+ => L-Lactate + NAD+; tissue stationary phase culture; activated by FDP, Mn2+; rate law Michaelis-Menten; pH 4.8; Vmax 0.03333 mol s^-1 g^-1, concentration(Mn2+) 0 M, Km(Pyruvate) 0.00049 M, concentration(unknown compound) 0.00015 ± 5e-05 mg/ml, concentration(FDP) 0.003 M, concentration(NADH) 0.00065 M, concentration(Pyruvate) 0 to 0.03 M
  H+ + NADH + Pyruvate => NAD+ + L-Lactate; tissue stationary phase culture; activated by Mn2+, FDP; rate law Michaelis-Menten; pH 4.8; concentration(FDP) 0.003 M, concentration(Pyruvate) 0 to 0.03 M, Km(Pyruvate) 0.00045 M, Vmax 0.03167 mol s^-1 g^-1, concentration(Mn2+) 0.01 M, concentration(NADH) 0.00065 M, concentration(unknown compound) 0.00015 ± 5e-05 mg/ml
  Pyruvate + NADH + H+ => NAD+ + L-Lactate; tissue stationary phase culture; activated by FDP, Mn2+; concentration(Enzyme) 0.00015 ± 5e-05 mg/ml, concentration(Mn2+) 0.01 M, S_half(Pyruvate) 0.023 M, concentration(FDP) 0 M, concentration(NADH) 0.00065 M, Vmax 0.02917 mol s^-1 g^-1, concentration(Pyruvate) 0 to 0.03 M
  NADH + Pyruvate + H+ => L-Lactate + NAD+; tissue stationary phase culture; activated by Mn2+, FDP; concentration(Mn2+) 0.01 M, concentration(NADH) 0.00065 M, Vmax 0.03167 mol s^-1 g^-1, S_half(Pyruvate) 0.0016 M, concentration(Enzyme) 0.00015 ± 5e-05 mg/ml, concentration(FDP) 0.0003 M, concentration(Pyruvate) 0 to 0.03 M
  NADH + Pyruvate + H+ => NAD+ + L-Lactate; tissue stationary phase culture; activated by FDP, Mn2+; rate law Hill Cooperativity; pH 4.8; concentration(unknown compound) 0.00015 ± 5e-05 mg/ml, concentration(Pyruvate) 0 to 0.03 M, concentration(Mn2+) 0 M, Vmax 0.02917 mol s^-1 g^-1, concentration(NADH) 0.00065 M, S_half(Pyruvate) 0.014 M, concentration(FDP) 0 M, Hill coefficient(Pyruvate) 3.5
  H+ + NADH + Pyruvate => L-Lactate + NAD+; tissue stationary phase culture; activated by Mn2+, FDP; concentration(Mn2+) 0 M, concentration(FDP) 0 M, Vmax 0.023 mol s^-1 g^-1, concentration(Enzyme) 0.00015 ± 5e-05 mg/ml, S_half(Pyruvate) 0.056 M, concentration(NADH) 0.00065 M, concentration(Pyruvate) 0 to 0.03 M
  H+ + Pyruvate + NADH => L-Lactate + NAD+; tissue stationary phase culture; activated by FDP, Mn2+; S_half(Pyruvate) 0.0024 M, Vmax 0.03333 mol s^-1 g^-1, concentration(Enzyme) 0.00015 ± 5e-05 mg/ml, concentration(Pyruvate) 0 to 0.03 M, concentration(NADH) 0.00065 M, concentration(FDP) 0.0003 M, concentration(Mn2+) 0.01 M
  NADH + H+ + Pyruvate => NAD+ + L-Lactate; tissue stationary phase culture; activated by FDP, Mn2+; rate law Hill Cooperativity; pH 6.2; concentration(FDP) 0.003 M, concentration(Mn2+) 0 M, Vmax 0.03333 mol s^-1 g^-1, concentration(NADH) 0.00065 M, concentration(Pyruvate) 0 to 0.03 M, concentration(unknown compound) 0.00015 ± 5e-05 mg/ml, Hill coefficient(Pyruvate) 2, S_half(Pyruvate) 0.007 M
  NADH + Pyruvate + H+ => NAD+ + L-Lactate; tissue stationary phase culture; activated by FDP, Mn2+; rate law Michaelis-Menten; pH 6.2; concentration(Pyruvate) 0.034 M, concentration(FDP) 0 to 0.003 M, Vmax 0.03667 mol s^-1 g^-1, concentration(NADH) 0.00065 M, concentration(Mn2+) 0.01 M, Km(FDP) 5e-05 M, concentration(unknown compound) 0.00015 ± 5e-05 mg/ml
  NADH + H+ + Pyruvate => L-Lactate + NAD+; tissue stationary phase culture; activated by Mn2+, FDP; rate law Michaelis-Menten; pH 5.5; Km(FDP) 1.3e-06 M, concentration(Mn2+) 0 M, concentration(NADH) 0.00065 M, concentration(Pyruvate) 0.034 M, Vmax 0.035 mol s^-1 g^-1, concentration(FDP) 0 to 0.003 M, concentration(unknown compound) 0.00015 ± 5e-05 mg/ml
  H+ + NADH + Pyruvate => L-Lactate + NAD+; tissue stationary phase culture; activated by Mn2+, FDP; rate law Michaelis-Menten; pH 5.5; concentration(unknown compound) 0.00015 ± 5e-05 mg/ml, concentration(FDP) 0 to 0.003 M, Vmax 0.02917 mol s^-1 g^-1, concentration(Mn2+) 0 M, Km(FDP) 4.6e-06 M, concentration(NADH) 0.00065 M, concentration(Pyruvate) 0.003 M
  Pyruvate + NADH + H+ => NAD+ + L-Lactate; tissue stationary phase culture; activated by Mn2+, FDP; rate law Michaelis-Menten; pH 5.5; concentration(unknown compound) 0.00015 ± 5e-05 mg/ml, concentration(FDP) 0 to 0.003 M, concentration(Mn2+) 0.001 M, Vmax 0.03333 mol s^-1 g^-1, concentration(Pyruvate) 0.034 M, concentration(NADH) 0.00065 M, Km(FDP) 1.3e-05 M
  Pyruvate + NADH + H+ => L-Lactate + NAD+; tissue stationary phase culture; activated by Mn2+, FDP; rate law Michaelis-Menten; pH 4.8; concentration(Pyruvate) 0.003 M, Vmax 0.03333 mol s^-1 g^-1, concentration(unknown compound) 0.00015 ± 5e-05 mg/ml, concentration(FDP) 0 to 0.003 M, concentration(NADH) 0.00065 M, Km(FDP) 3.4e-06 M, concentration(Mn2+) 0 M
  NADH + Pyruvate + H+ => NAD+ + L-Lactate; tissue stationary phase culture; activated by Mn2+, FDP; Vmax 0.02833 mol s^-1 g^-1, concentration(FDP) 0 to 0.003 M, concentration(Mn2+) 0.01 M, concentration(Pyruvate) 0.003 M, S_half(FDP) 0.00012 M, concentration(NADH) 0.00065 M, concentration(Enzyme) 0.00015 ± 5e-05 mg/ml
  H+ + NADH + Pyruvate => L-Lactate + NAD+; tissue stationary phase culture; activated by FDP, Mn2+; concentration(FDP) 0 to 0.003 M, concentration(Mn2+) 0.01 M, concentration(Pyruvate) 0.003 M, S_half(FDP) 0.00017 M, concentration(Enzyme) 0.00015 ± 5e-05 mg/ml, concentration(NADH) 0.00065 M, Vmax 0.025 mol s^-1 g^-1
  NADH + Pyruvate + H+ => L-Lactate + NAD+; tissue stationary phase culture; activated by FDP, Mn2+; concentration(Enzyme) 0.00015 ± 5e-05 mg/ml, S_half(FDP) 0.0001 M, concentration(FDP) 0 to 0.003 M, concentration(Mn2+) 0 M, concentration(NADH) 0.00065 M, concentration(Pyruvate) 0.034 M, Vmax 0.03667 mol s^-1 g^-1
  NADH + H+ + Pyruvate => NAD+ + L-Lactate; tissue stationary phase culture; activated by Mn2+, FDP; concentration(Enzyme) 0.00015 ± 5e-05 mg/ml, concentration(Pyruvate) 0.034 M, concentration(NADH) 0.00065 M, S_half(FDP) 0.0002 M, concentration(Mn2+) 0.01 M, concentration(FDP) 0 to 0.003 M, Vmax 0.025 mol s^-1 g^-1
  NADH + Pyruvate + H+ => L-Lactate + NAD+; tissue stationary phase culture; activated by Mn2+, FDP; concentration(FDP) 0.003 M, concentration(Enzyme) 0.00015 ± 5e-05 mg/ml, concentration(Mn2+) 0 to 0.01 M, concentration(Pyruvate) 0.017 M, concentration(NADH) 0.00065 M, Vmax 0.025 mol s^-1 g^-1, S_half(Mn2+) 0.0016 M
  Pyruvate + H+ + NADH => NAD+ + L-Lactate; tissue stationary phase culture; activated by Mn2+, FDP; rate law Michaelis-Menten; pH 4.8; concentration(NADH) 0 to 0.00065 M, Km(NADH) 3.3e-05 M, concentration(Mn2+) 0.01 M, concentration(Pyruvate) 0.017 M, concentration(unknown compound) 0.00015 ± 5e-05 mg/ml, concentration(FDP) 0.003 M, Vmax 0.03167 mol s^-1 g^-1
Lactobacillus casei: L-lactate dehydrogenase (EC 1.1.1.27), ldh (P00343). Source: Affinity labelling of the allosteric site of the L-lactate dehydrogenase of Lactobacillus casei (PMID 6411472).
  H+ + Pyruvate + NADH => L-Lactate + NAD+; pH 4.8; concentration(NADH) 0.00065 M, concentration(Pyruvate) 0.002 to 0.05 M, Hill coefficient(Pyruvate) 3.4
  Pyruvate + H+ + NADH => L-Lactate + NAD+; activated by Fructose 1,6-bisphosphate; pH 4.8; Kd(Fructose 1,6-bisphosphate) 8e-06 M, concentration(Pyruvate) 0 to 0.05 M, concentration(NADH) 0.00065 M, Hill coefficient(Pyruvate) 1.1, concentration(Fructose 1,6-bisphosphate) 0.003 M
  Pyruvate + NADH + H+ => L-Lactate + NAD+; pH 4.8; concentration(Phosphoenolpyruvate) 0.01 M, concentration(Pyruvate) 0.001 to 0.05 M, concentration(NADH) 0.00065 M, Hill coefficient(Pyruvate) 2.34
  H+ + Pyruvate + NADH => NAD+ + L-Lactate; activated by 2-Oxoglutarate; pH 4.8; Kd(2-Oxoglutarate) 0.007 M, concentration(NADH) 0.00065 M, concentration(Pyruvate) 0.0005 to 0.05 M, Hill coefficient(Pyruvate) 1.2, concentration(2-Oxoglutarate) 0.02 M
  Pyruvate + NADH + H+ => NAD+ + L-Lactate; pH 4.8; concentration(NADH) 0.00065 M, concentration(Pyruvate) 0.001 to 0.05 M, Hill coefficient(Pyruvate) 2.3
  Pyruvate + NADH + H+ => L-Lactate + NAD+; activated by Fructose 1,6-bisphosphate; pH 4.8; concentration(Pyruvate) 0.001 to 0.05 M, Hill coefficient(Pyruvate) 2.2, concentration(NADH) 0.00065 M, concentration(Fructose 1,6-bisphosphate) 0.003 M
  NADH + Pyruvate + H+ => L-Lactate + NAD+; pH 4.8; concentration(NADH) 0.00065 M, concentration(Pyruvate) 0.001 to 0.05 M, Hill coefficient(Pyruvate) 3.4
  Pyruvate + H+ + NADH => L-Lactate + NAD+; pH 4.8; concentration(Fructose 1,6-bisphosphate) 0.003 M, Hill coefficient(Pyruvate) 3.4, concentration(NADH) 0.00065 M, concentration(Pyruvate) 0.001 to 0.05 M
  NADH + H+ + Pyruvate => L-Lactate + NAD+; pH 4.8; concentration(NADH) 0.00065 M, concentration(Pyruvate) 0.001 to 0.05 M, Hill coefficient(Pyruvate) 2.8
  NADH + H+ + Pyruvate => NAD+ + L-Lactate; pH 4.8; Hill coefficient(Pyruvate) 1.04, concentration(Fructose 1,6-bisphosphate) 0.003 M, concentration(NADH) 0.00065 M, concentration(Pyruvate) 0.001 to 0.05 M
  H+ + Pyruvate + NADH => L-Lactate + NAD+; activated by Fructose 1,6-bisphosphate; inhibited by Phosphoenolpyruvate; rate law Competitive inhibition; pH 4.8; concentration(NADH) 0.00065 M, concentration(Fructose 1,6-bisphosphate) 4e-05 to 0.0005 M, Ki(Phosphoenolpyruvate) 0.0045 M, concentration(Pyruvate) 0.001 M
  NADH + Pyruvate + H+ => L-Lactate + NAD+; activated by Fructose 1,6-bisphosphate; inhibited by 2-Oxoglutarate; rate law Competitive inhibition; pH 4.8; concentration(Pyruvate) 0.001 M, Ki(2-Oxoglutarate) 0.0045 M, concentration(NADH) 0.00065 M